MNXR123527: C86-cis-keto-mycolate O-mycolyltransferase

Reaction: 6-O-cis-keto-mycolyl-beta-D-mannopyranosyl-1-phosphoheptaprenol (MNXM10380) + polyketide synthase PKS13 (MNXM145874) = a C86-cis-keto-mycolate-[pks13] (MNXM10860) + D-mannopyranosyl-1-phosphoheptaprenol (MNXM3574)
Not balanced or not checked.
Compounds:
- 6-O-cis-keto-mycolyl-beta-D-mannopyranosyl-1-phosphoheptaprenol (MNXM10380; metacycM:CPD1G-107), C127H234O12P, charge -1, SMILES CCCCCCCCCCCCCCCCCCCCCCCCC(C(=O)OC[C@H]1O[C@H](OP(=O)([O-])OC/C=C(\C)CC/C=C(\C)CC/C=C(\C)CC/C=C(\C)CC/C=C(\C)CC/C=C(\C)CCC=C(C)C)[C@@H](O)[C@@H](O)[C@@H]1O)[C@H](O)CCCCCCCCCCCCCCCCCCCC1CC1CCCCCCCCCCCCCCCCC(=O)C(C)CCCCCCCCCCCCCCCCCC
- polyketide synthase PKS13 (MNXM145874; metacycM:Polyketide-synthase-PKS13), H4*, charge 0, SMILES [H][*]([H])([H])[H]
- a C86-cis-keto-mycolate-[pks13] (MNXM10860; metacycM:C86-cis-keto-mycolate-pks13), C86H167O3*, charge 0, SMILES [*]C(=O)C(CCCCCCCCCCCCCCCCCCCCCCCCCC)[C@H](O)CCCCCCCCCCCCCCCCCC1CC1CCCCCCCCCCCCCCCCC(=O)C(C)CCCCCCCCCCCCCCCCCC
- D-mannopyranosyl-1-phosphoheptaprenol (MNXM3574; metacycM:CPD1G-69), C41H68O9P, charge -1, SMILES CC(C)=CCC/C(C)=C/CC/C(C)=C/CC/C(C)=C/CC/C(C)=C/CC/C(C)=C/CC/C(C)=C/COP(=O)([O-])O[C@H]1O[C@H](CO)[C@@H](O)[C@H](O)[C@@H]1O

The same reaction in each source database:
- MetaCyc RXN1G-291 (C86-cis-keto-mycolate O-mycolyltransferase): a C86-cis-keto-mycolate-[pks13] + D-mannopyranosyl-1-phosphoheptaprenol => 6-O-cis-keto-mycolyl-beta-D-mannopyranosyl-1-phosphoheptaprenol + polyketide synthase PKS13
